probable transcriptional regulator (PA1184)

Organism: Pseudomonas aeruginosa PAO1
Location: Cytoplasmic
General function: regulation of transcription, DNA-templated
Specific function: sequence-specific DNA binding transcription factor activity